A KEGG ortholog group

Pathways:
- Fc gamma R-mediated phagocytosis (map04666)
- MicroRNAs in cancer (map05206)

The ortholog described above: myristoylated alanine-rich C-kinase substrate
KEGG ortholog K12561
Symbol: MARCKS

Genes in model organisms:
- Homo sapiens (human): MARCKS
- Mus musculus (house mouse): Marcks
- Rattus norvegicus (rat): Marcks

References:
- Harlan DM et al. The human myristoylated alanine-rich C kinase substrate (MARCKS) gene (MACS). Analysis of its gene product, promoter, and chromosomal localization. J Biol Chem 266:14399-405 (1991) PMID:1860846
- Allen LH and Aderem A. A role for MARCKS, the alpha isozyme of protein kinase C and myosin I in zymosan phagocytosis by macrophages. J Exp Med 182:829-40 (1995) PMID:7650489
